The kynurenine pathway with relevant regulatory components, summarizing gene expression and metabolite changes previously identified for schizophrenia in the frontal and anterior cingulate cortex
Two Complex Genotypes Relevant to the Kynurenine Pathway and Melanotropin Function show Association with Schizophrenia and Bipolar Disorder. Christine L. Miller, et al. Schizophr Res. ;113(2-3):259-267. PMC2855687, F1

Schematic of the kynurenine pathway with relevant regulatory components, summarizing gene expression and metabolite changes previously identified for schizophrenia in the frontal and anterior cingulate cortex. The significant changes that had been identified for bipolar disorder (not shown) were limited to increased kynurenine and increased mRNA for the HM74 receptor (; ). TDO2, HM74A and HM74 had been analyzed in previous studies for mRNA (RT-PCR [&; ] and protein (via quantitative Western blots or semi-quantitative immunohistochemistry (,; ) and several of the remaining enzymes had been analyzed for mRNA expression only (RT-PCR, ). The metabolites had been quantified by HPLC (, ). Enzymes are presented in boxes and denoted with their HUGO identifier. Not all steps are depicted, e.g. the signaling cascades for the receptors. The models (see Discussion) for the relevant points of potential interaction between the melanotropin receptors and the kynurenine pathway genes, gene products or metabolites are denoted models 1, 2, and 3. Note that the regulatory role of the niacin receptor genes for the kynurenine pathway can only be inferred from the fact that administration of niacin does not allosterically inhibit TDO2 to any significant extent, but by some other means, leads to remission of the kynurenine-mediated de-novo synthesis of NAD from tryptophan in pellagra patients (). Niacin treatment of schizophrenia patients has been reported to result in remission of psychosis ().

Candidate Homo sapiens genes, from OCR of the figure and alias matching: MC5R, TDO2, KMO, KYNU, MCHR1, HAAO, ACMSD, QPRT
